# C2c-C5a:N2b+*-*+O5a:C1a+C6a-C1a+C6a
KEGG reaction class RC01000 (atom-type changes at the reaction centre, the different atoms and the matched atoms)

Substrate-product pairs
- Pyruvate / Pyruvate oxime
- Pyruvate / Isoniazid pyruvate

Reactions
- Pyruvate oxime + Acetone <=> Pyruvate + Acetone oxime (R03796)
- Isoniazid + Pyruvate <=> Isoniazid pyruvate + H2O (R08253)
